MNXR135428: cytochrome P450, putative

Reaction: 9H-fluoren-9-ol (MNXM1904) + H2O (WATER) = fluorene (MNXM2827) + O2 (MNXM735438) + 2 e(-) (MNXM861)
Not balanced or not checked.
Compounds:
- 9H-fluoren-9-ol (MNXM1904; chebi:16904), C13H10O, charge 0, SMILES OC1C2=CC=CC=C2C2=C1C=CC=C2
- H2O (WATER; mnx:WATER), H2O, charge 0, SMILES [H]O[H]
- fluorene (MNXM2827; chebi:28266), C13H10, charge 0, SMILES C1=CC=C2C(=C1)CC1=CC=CC=C12
- O2 (MNXM735438; chebi:15379), O2, charge 0, SMILES O=O
- e(-) (MNXM861; chebi:10545)
EC numbers: 1.14.-.-

The same reaction in each source database:
- ModelSEED rxn06925 (cytochrome P450, putative; R_R05494_c): O2 + 2 H+ + Fluorene + 2 e- = H2O + 9-Fluorenol
